# pemetrexed
Type: chemical
Organism: Homo sapiens
Identifier: CHEBI:63616

Targets:
- pemetrexed (chemical) down-regulates DHFR by chemical inhibition. Other
- pemetrexed (chemical) down-regulates GART by chemical inhibition. Other
- pemetrexed (chemical) down-regulates TYMS by chemical inhibition. Other